MNXR132817: beta-lactamase

Reaction: 6-alpha-(1-Hydroxyethyl)-penicillanate (MNXM166611) + H2O (WATER) = Substituted beta-amino acid (MNXM740674)
Not balanced or not checked.
Compounds:
- 6-alpha-(1-Hydroxyethyl)-penicillanate (MNXM166611; sabiorkM:20012)
- H2O (WATER; mnx:WATER), H2O, charge 0, SMILES [H]O[H]
- Substituted beta-amino acid (MNXM740674; sabiorkM:6865)
EC numbers: 3.5.2.6 (beta-lactamase)

The same reaction in each source database:
- SABIO-RK 6611: H2O + 6-alpha-(1-Hydroxyethyl)-penicillanate = Substituted beta-amino acid
